Automatic matches of the figure's words to Homo sapiens gene names (unchecked): MPI, PMM2, TMEM11, CSTB, GDPGP1, APEX1

Caption: Schematic model illustrating the ascorbic acid biosynthetic pathway. The enzymes whose expression was different in the genotypes E1 and E115 are indicated by a red font. UGlcAE, UDP-glucuronic-acid-4-epimerase; GalAT, galacturonosyltransferase; PME, pectin methylesterase; PG, polygalacturonase; GalUR, D-galacturonate reductase; GLDH, L-galactonolactone dehydrogenase; MDHAR, monodehydroascorbate; DHAR, dehydroascorbate reductase; ASO, L-ascorbate oxidase; APX, L-ascorbate peroxidase; PMI, mannose-6-phosphate isomerase; PMM, phosphomannose mutase; VTC1, GDP-D-mannose pyrophosphorylase GME, GDP-D-mannose 3′,5′-epimerase; VTC2/VTC5 GDP-L-galactose-phosphorylase; VTC4, L-galactose-1-P phosphatase; GalDH, L-galactose dehydrogenase
Paper: New insights in the control of antioxidants accumulation in tomato by transcriptomic analyses of genotypes exhibiting contrasting levels of fruit metabolites. Adriana Sacco, et al. BMC Genomics. 2019;20:43. PMC6332538, F2
Pathway figure: Schematic model illustrating the ascorbic acid biosynthetic pathway
